MNXR121354: reaction in the MetaNetX namespace

Reaction: di-trans,octa-cis-undecaprenyl phosphate (MNXM1372532) + 1,2-diacyl-3-O-[6-O-(2-O-N-acetyl-alpha-D-glucosamine-sn-glycerol phospho)n-(sn-glycerol phospho)-(beta-D-glucopyranosyl-(1->6)-O-beta-D-glucopyranosyl)]-sn-glycerol (MNXM164017) + H(+) (MNXM1) = N-acetyl-alpha-D-glucosaminyl-phospho-ditrans,octacis-undecaprenol (MNXM163852) + 1,2-diacyl-3-O-[6-O-(sn-glycerol phospho)n-(sn-glycerol phospho)-(beta-D-glucopyranosyl-(1->6)-O-beta-D-glucopyranosyl)]-sn-glycerol (MNXM164019)
Mass and charge balanced.
Compounds:
- di-trans,octa-cis-undecaprenyl phosphate (MNXM1372532; chebi:60392), C55H89O4P, charge -2, SMILES CC(C)=CCC/C(C)=C/CC/C(C)=C/CC/C(C)=C\CC/C(C)=C\CC/C(C)=C\CC/C(C)=C\CC/C(C)=C\CC/C(C)=C\CC/C(C)=C\CC/C(C)=C\COP(=O)([O-])[O-]
- 1,2-diacyl-3-O-[6-O-(2-O-N-acetyl-alpha-D-glucosamine-sn-glycerol phospho)n-(sn-glycerol phospho)-(beta-D-glucopyranosyl-(1->6)-O-beta-D-glucopyranosyl)]-sn-glycerol (MNXM164017; metacycM:GlcNAc-Gro-P-n-Gro-P-Glc2-DAG), C34H56NO35P3*3, charge -3, SMILES [*]OC[C@H](COP(=O)([O-])OC[C@@H](O)COP(=O)([O-])OC[C@@H](O)COP(=O)([O-])OC[C@H]1O[C@@H](OC[C@H]2O[C@@H](OC[C@@H](COC([*])=O)OC([*])=O)[C@H](O)[C@@H](O)[C@@H]2O)[C@H](O)[C@@H](O)[C@@H]1O)O[C@H]1O[C@H](CO)[C@@H](O)[C@H](O)[C@H]1NC(C)=O
- H(+) (MNXM1; mnx:PROTON), H, charge 1, SMILES [H+]
- N-acetyl-alpha-D-glucosaminyl-phospho-ditrans,octacis-undecaprenol (MNXM163852; metacycM:CPD-19317), C63H103NO9P, charge -1, SMILES CC(=O)N[C@H]1[C@@H](OP(=O)([O-])OC/C=C(/C)CC/C=C(/C)CC/C=C(/C)CC/C=C(/C)CC/C=C(/C)CC/C=C(/C)CC/C=C(/C)CC/C=C(/C)CC/C=C(\C)CC/C=C(\C)CCC=C(C)C)O[C@H](CO)[C@@H](O)[C@@H]1O
- 1,2-diacyl-3-O-[6-O-(sn-glycerol phospho)n-(sn-glycerol phospho)-(beta-D-glucopyranosyl-(1->6)-O-beta-D-glucopyranosyl)]-sn-glycerol (MNXM164019; metacycM:Gro-P-n-Gro-P-Glc2-DAG), C26H43O30P3*3, charge -3, SMILES [*]OC[C@@H](O)COP(=O)([O-])OC[C@@H](O)COP(=O)([O-])OC[C@@H](O)COP(=O)([O-])OC[C@H]1O[C@@H](OC[C@H]2O[C@@H](OC[C@@H](COC([*])=O)OC([*])=O)[C@H](O)[C@@H](O)[C@@H]2O)[C@H](O)[C@@H](O)[C@@H]1O
EC numbers: 2.4.2

The same reaction in each source database:
- MetaCyc RXN-18038: N-acetyl-alpha-D-glucosaminyl-phospho-ditrans,octacis-undecaprenol + 1,2-diacyl-3-O-[6-O-(sn-glycerol phospho)n-(sn-glycerol phospho)-(beta-D-glucopyranosyl-(1->6)-O-beta-D-glucopyranosyl)]-sn-glycerol => 1,2-diacyl-3-O-[6-O-(2-O-N-acetyl-alpha-D-glucosamine-sn-glycerol phospho)n-(sn-glycerol phospho)-(beta-D-glucopyranosyl-(1->6)-O-beta-D-glucopyranosyl)]-sn-glycerol + di-trans,octa-cis-undecaprenyl phosphate + H+
